Curated chemical-gene interactions, Comparative Toxicogenomics Database
Organism: Homo sapiens

The compound results in increased expression of mRNA:
- AGTR1, ALOX5, CCR2, CD68, CRP, CXCL8, IL1A, IL1B, OLR1, PTGS1, PTGS2, SELE, TIMP4, TNF (PMID 16386258)

The compound results in increased secretion of protein:
- SELE, TNF (PMID 16386258)

The compound binds to protein:
- PTAFR (PMID 16386258)

Interactions in context:
- the compound inhibits the reaction [Platelet Activating Factor binds to PTAFR protein] (PMID 16386258)

Compound: 1-palmitoyl-2-(5-oxovaleroyl)-sn-glycero-3-phosphorylcholine (MeSH C400184)
